TPP regulon
Geobacter uraniumreducens Rf4, RegPrecise 3

Biological process: Thiamine biosynthesis
Effector: Thiamine pyrophosphate
Regulator family: RF00059
Regulog: TPP - Desulfuromonadales
Regulator type: RNA regulatory element
Size: 6 genes in 2 operons
Method: comparative genomics reconstruction; positions are relative to the first gene's start codon

Regulated operons:
- thiS-thiG-thiE-COG1242. Element: TACATCGCTGGGGGA... at -177 (score 72.6). Genes: thiS (Gura_3658): Thiamine biosynthesis protein ThiS; thiG (Gura_3659): Thiazole synthase; thiE (Gura_3660): Thiamine monophosphate synthase; COG1242 (Gura_3661): Predicted Fe-S oxidoreductase.
- thiED-thiC. Element: TTGCCAGCTAGGGGA... at -188 (score 78.6). Genes: thiED (Gura_3851): Thiamin-phosphate pyrophosphorylase (EC 2.5.1.3) / Phosphomethylpyrimidine kinase (EC 2.7.4.7); thiC (Gura_3852): Thiamin biosynthesis protein ThiC.
